SLC1A7 (Homo sapiens): relations recorded in Recon X
Pathway Commons derived these pairs by rule from the database's reactions. Any PMIDs belong to those reactions, and may not test the pair.

SLC1A7 catalyses a step that follows the step catalysed by ATP1A1 [PMID 2430951, 2477373, 2559024, 2838329, 7521911, 7791878 and 18 more]; ATP1A2 [PMID 2430951, 2477373, 2559024, 2838329, 7521911, 7791878 and 18 more]; ATP1A3 [PMID 2430951, 2477373, 2559024, 2838329, 7521911, 7791878 and 18 more]; ATP1A4 [PMID 2430951, 2477373, 2559024, 2838329, 7521911, 7791878 and 18 more]; ATP1B1 [PMID 2430951, 2477373, 2559024, 2838329, 7521911, 7791878 and 18 more]; ATP1B2 [PMID 2430951, 2477373, 2559024, 2838329, 7521911, 7791878 and 18 more]; ATP1B3 [PMID 2430951, 2477373, 2559024, 2838329, 7521911, 7791878 and 18 more]; ATP1B4 [PMID 8833915, 9159180, 10456317, 14530974]; ATP4A [PMID 1656976, 2160952, 7521911, 7791878, 7859077, 7900835 and 6 more]; ATP4B [PMID 1656976, 2160952, 7521911, 7791878, 7859077, 7900835 and 6 more]; CFAP410 [PMID 1968061, 14530974]; GGH [PMID 2867095, 9614206, 11375437, 14530974]; MARK1 [PMID 1968061, 14530974]; PFKL [PMID 1968061, 14530974]; PFKM [PMID 1968061, 14530974]; PFKP [PMID 1968061, 14530974]; SLC12A1 [PMID 7521911, 7629105, 7791878, 7859077, 8640224, 9108121 and 7 more]; SLC12A4 [PMID 8663127, 10187864, 10347194, 10600773, 12657561, 12739168 and 2 more]; SLC12A5 [PMID 8663127, 10187864, 10347194, 10600773, 12657561, 12739168 and 2 more]; SLC12A6 [PMID 8663127, 10187864, 10347194, 10600773, 12657561, 12739168 and 2 more]; SLC12A7 [PMID 8663127, 10187864, 10347194, 10600773, 12657561, 12739168 and 2 more]; SLC13A1 [PMID 10811962, 11161786, 14530974]; SLC13A2 [PMID 8946005, 8967342, 12177002, 12445824, 14530974]; SLC13A3 [PMID 10099705, 10794676, 14530974]; SLC13A4 [PMID 10535998, 14530974, 15607730].
SLC1A7 catalyses a step that follows the step catalysed by SLC13A5 [PMID 8946005, 8967342, 12177002, 12445824, 14530974]; SLC17A1 [PMID 8815811, 12750889, 12759754, 12811560, 14530974]; SLC17A2 [PMID 8815811, 12750889, 12759754, 12811560, 14530974]; SLC17A3 [PMID 8815811, 12750889, 12759754, 12811560, 14530974]; SLC17A4 [PMID 8815811, 12750889, 12759754, 12811560, 14530974]; SLC17A6 [PMID 11432869, 12811560, 14530974, 15383652]; SLC17A7 [PMID 11242046, 11432869, 12519779, 12811560, 14530974, 15383652 and 5 more]; SLC17A8 [PMID 11432869, 12811560, 14530974, 15383652]; SLC20A1 [PMID 8815811, 12750889, 12759754, 12811560, 14530974]; SLC23A1 [PMID 10471399, 10556483, 10556521, 10631088, 14530974, 15705056]; SLC24A2 [PMID 9478004, 10484410, 10662833, 11294880, 12379639, 14530974 and 1 more]; SLC24A3 [PMID 9478004, 10484410, 10662833, 11294880, 12379639, 14530974 and 1 more]; SLC27A2 [PMID 10479480, 12856180, 14530974, 15522816]; SLC27A3 [PMID 9878842, 12856180, 14530974, 15522816]; SLC27A4 [PMID 9878842, 12856180, 14530974, 15522816]; SLC27A5 [PMID 10479480, 12856180, 14530974, 15522816]; SLC34A2 [PMID 8815811, 12750889, 12759754, 12811560, 14530974]; SLC34A3 [PMID 8815811, 12750889, 12759754, 12811560, 14530974]; SLC38A3 [PMID 10823827, 12845534, 14530974, 18195088]; SLC38A5 [PMID 10823827, 12845534, 14530974, 18195088]; SLC3A2 [PMID 11242046, 11417227, 14530974, 14770310, 15151999, 16116111 and 1 more]; SLC4A10 [PMID 14530974, 14722772]; SLC4A7 [PMID 7521911, 7791878, 7859077, 9108121, 9235899, 9651366 and 14 more]; SLC4A8 [PMID 14530974, 14722772]; SLC5A1 [PMID 1372904, 2490366, 7537337, 7789985, 8063771, 8559252 and 9 more].
SLC1A7 catalyses a step that follows the step catalysed by SLC5A10 [PMID 1372904, 1415574, 7537337, 7789985, 8282810, 11133510 and 4 more]; SLC5A11 [PMID 1372904, 7537337, 7789985, 12039040, 12133831, 12748858 and 2 more]; SLC5A12 [PMID 1372904, 1415574, 7537337, 7789985, 8282810, 11133510 and 4 more]; SLC5A2 [PMID 1372904, 1415574, 7537337, 7789985, 8282810, 11133510 and 4 more]; SLC5A3 [PMID 1372904, 1415574, 2490366, 7537337, 7789985, 8063771 and 15 more]; SLC5A5 [PMID 1372904, 2490366, 7537337, 7789985, 8063771, 8559252 and 9 more]; SLC5A7 [PMID 11027560, 11068039, 12675135, 14530974]; SLC5A9 [PMID 1372904, 1415574, 7537337, 7789985, 8282810, 11133510 and 5 more]; SLC6A1 [PMID 12719981, 14530974]; SLC6A11 [PMID 12719981, 14530974]; SLC6A12 [PMID 12719981, 14530974]; SLC6A13 [PMID 12719981, 14530974]; SLC6A2 [PMID 12719981, 14530974]; SLC6A3 [PMID 12719981, 14530974]; SLC6A4 [PMID 12719981, 14530974]; SLC6A5 [PMID 12719981, 14530974]; SLC6A6 [PMID 12719981, 14530974]; SLC6A7 [PMID 12719981, 14530974]; SLC6A8 [PMID 12719981, 14530974]; SLC7A11 [PMID 11242046, 11417227, 14530974, 14770310, 15151999, 16116111 and 1 more]; SLC8A2 [PMID 2484986, 12406570, 14530974]; SLC9A1 [PMID 2536298, 2581505, 7631746, 7759094, 8199403, 8595899 and 4 more]; SLC9A2 [PMID 2536298, 2581505, 7631746, 7759094, 8199403, 8595899 and 4 more]; SLC9A3 [PMID 2536298, 2581505, 7631746, 7759094, 8199403, 8595899 and 4 more]; SLC9A4 [PMID 2536298, 2581505, 7631746, 7759094, 8199403, 8595899 and 4 more].
SLC1A7 catalyses a step that follows the step catalysed by SLC9A7 [PMID 11279194, 14530974, 15522866]; SLC9A8 [PMID 11279194, 14530974, 15522866].
SLC1A7 catalyses a step that precedes the step catalysed by ADSS2 [PMID 1592113, 14530974]; ASNS [PMID 2564390, 2886907, 14530974]; ATP1A1 [PMID 2430951, 2477373, 2559024, 2838329, 7521911, 7791878 and 18 more]; ATP1A2 [PMID 2430951, 2477373, 2559024, 2838329, 7521911, 7791878 and 18 more]; ATP1A3 [PMID 2430951, 2477373, 2559024, 2838329, 7521911, 7791878 and 18 more]; ATP1A4 [PMID 2430951, 2477373, 2559024, 2838329, 7521911, 7791878 and 18 more]; ATP1B1 [PMID 2430951, 2477373, 2559024, 2838329, 7521911, 7791878 and 18 more]; ATP1B2 [PMID 2430951, 2477373, 2559024, 2838329, 7521911, 7791878 and 18 more]; ATP1B3 [PMID 2430951, 2477373, 2559024, 2838329, 7521911, 7791878 and 18 more]; ATP1B4 [PMID 8833915, 9159180, 10456317, 14530974]; ATP4A [PMID 1656976, 2160952, 7521911, 7791878, 7859077, 7900835 and 6 more]; ATP4B [PMID 1656976, 2160952, 7521911, 7791878, 7859077, 7900835 and 6 more]; BCAT1 [PMID 6933702, 9165094, 14530974]; CAD [PMID 2565865, 8619816, 14530974]; FPGS [PMID 1409616, 8662720, 10777604, 11242046, 14530974, 16116111 and 1 more]; GAD1 [PMID 1924293, 8088791, 11242046, 14530974, 14691540, 16116111 and 3 more]; GAD2 [PMID 1924293, 8088791, 11242046, 14530974, 14691540, 16116111 and 3 more]; GCLC [PMID 7826375, 9675072, 10515893, 10733484, 11242046, 12663448 and 3 more]; GCLM [PMID 7826375, 9675072, 10515893, 10733484, 11242046, 12663448 and 3 more]; GLUL [PMID 11242046, 14530974, 16116111, 16267323, 18005987, 24578174]; GOT1 [PMID 2225456, 3346220, 6930651, 7113743, 14530974, 15189131]; GPT [PMID 1931970, 9119391, 11242046, 11863375, 14530974, 16116111 and 1 more]; GPT2 [PMID 11863375, 14530974]; HIBCH [PMID 1968061, 14530974]; KYAT1 [PMID 8908429, 10559215, 10756023, 14530974].
SLC1A7 catalyses a step that precedes the step catalysed by LGSN [PMID 14530974]; NME1 [PMID 1968061, 3511062, 14530974]; NME1-NME2 [PMID 1968061, 3511062, 14530974]; NME2 [PMID 1968061, 3511062, 14530974]; NME3 [PMID 1968061, 3511062, 14530974]; NME4 [PMID 1968061, 3511062, 14530974]; NME5 [PMID 1968061, 3511062, 14530974]; NME6 [PMID 1968061, 3511062, 14530974]; NME7 [PMID 1968061, 3511062, 14530974]; PAICS [PMID 14530974]; PKLR [PMID 1968061, 3511062, 14530974]; PKM [PMID 1968061, 3511062, 14530974]; PSAT1 [PMID 11242046, 12633500, 14530974, 16116111, 24578174]; SLC12A1 [PMID 7521911, 7629105, 7791878, 7859077, 8640224, 9108121 and 9 more]; SLC12A4 [PMID 8663127, 10187864, 10347194, 10600773, 12657561, 12739168 and 2 more]; SLC12A5 [PMID 8663127, 10187864, 10347194, 10600773, 12657561, 12739168 and 2 more]; SLC12A6 [PMID 8663127, 10187864, 10347194, 10600773, 12657561, 12739168 and 2 more]; SLC12A7 [PMID 8663127, 10187864, 10347194, 10600773, 12657561, 12739168 and 2 more]; SLC13A1 [PMID 10811962, 11161786, 14530974]; SLC13A2 [PMID 8946005, 8967342, 12177002, 12445824, 14530974]; SLC13A3 [PMID 10099705, 10794676, 14530974]; SLC13A4 [PMID 10535998, 14530974, 15607730]; SLC13A5 [PMID 8946005, 8967342, 12177002, 12445824, 14530974]; SLC17A1 [PMID 8815811, 12750889, 12759754, 12811560, 14530974]; SLC17A2 [PMID 8815811, 12750889, 12759754, 12811560, 14530974].
SLC1A7 catalyses a step that precedes the step catalysed by SLC17A3 [PMID 7521911, 7791878, 7859077, 8815811, 9108121, 11242046 and 7 more]; SLC17A4 [PMID 8815811, 12750889, 12759754, 12811560, 14530974]; SLC17A6 [PMID 8632143, 11242046, 11432869, 11698620, 12151341, 12811560 and 4 more]; SLC17A7 [PMID 8632143, 11001057, 11242046, 11432869, 11698620, 12151341 and 6 more]; SLC17A8 [PMID 8632143, 11242046, 11432869, 11698620, 12151341, 12811560 and 5 more]; SLC20A1 [PMID 8815811, 12750889, 12759754, 12811560, 14530974]; SLC23A1 [PMID 10471399, 10556483, 10556521, 10631088, 14530974, 15705056]; SLC24A2 [PMID 9478004, 10484410, 10662833, 11294880, 12379639, 14530974 and 1 more]; SLC24A3 [PMID 9478004, 10484410, 10662833, 11294880, 12379639, 14530974 and 1 more]; SLC25A12 [PMID 10369257, 10642534, 11242046, 11566871, 12602510, 14530974 and 7 more]; SLC25A13 [PMID 10369257, 10642534, 11242046, 11566871, 12602510, 14530974 and 7 more]; SLC25A18 [PMID 11242046, 11897791, 14530974, 14598172, 15592994, 16116111 and 2 more]; SLC25A22 [PMID 11242046, 11897791, 14530974, 14598172, 15592994, 16116111 and 2 more]; SLC27A2 [PMID 10479480, 12856180, 14530974, 15522816]; SLC27A3 [PMID 9878842, 12856180, 14530974, 15522816]; SLC27A4 [PMID 9878842, 12856180, 14530974, 15522816]; SLC27A5 [PMID 10479480, 12856180, 14530974, 15522816]; SLC34A2 [PMID 8815811, 12750889, 12759754, 12811560, 14530974]; SLC34A3 [PMID 8815811, 12750889, 12759754, 12811560, 14530974]; SLC38A3 [PMID 10823827, 12845534, 14530974, 18195088]; SLC38A5 [PMID 10823827, 12845534, 14530974, 18195088]; SLC3A2 [PMID 11242046, 11417227, 14530974, 14770310, 15151999, 16116111 and 1 more]; SLC4A10 [PMID 14530974, 14722772]; SLC4A7 [PMID 7521911, 7791878, 7859077, 9108121, 9235899, 9651366 and 14 more]; SLC4A8 [PMID 14530974, 14722772].
SLC1A7 catalyses a step that precedes the step catalysed by SLC5A1 [PMID 1372904, 2490366, 7537337, 7789985, 8063771, 8559252 and 9 more]; SLC5A10 [PMID 1372904, 1415574, 7537337, 7789985, 8282810, 11133510 and 4 more]; SLC5A11 [PMID 1372904, 7537337, 7789985, 12039040, 12133831, 12748858 and 2 more]; SLC5A12 [PMID 1372904, 1415574, 7537337, 7789985, 8282810, 11133510 and 4 more]; SLC5A2 [PMID 1372904, 1415574, 7537337, 7789985, 8282810, 11133510 and 4 more]; SLC5A3 [PMID 1372904, 1415574, 2490366, 7537337, 7789985, 8063771 and 15 more]; SLC5A5 [PMID 1372904, 2490366, 7537337, 7789985, 8063771, 8559252 and 9 more]; SLC5A7 [PMID 11027560, 11068039, 12675135, 14530974]; SLC5A9 [PMID 1372904, 1415574, 7537337, 7789985, 8282810, 11133510 and 5 more]; SLC6A1 [PMID 12719981, 14530974]; SLC6A11 [PMID 12719981, 14530974]; SLC6A12 [PMID 12719981, 14530974]; SLC6A13 [PMID 12719981, 14530974]; SLC6A2 [PMID 12719981, 14530974]; SLC6A3 [PMID 12719981, 14530974]; SLC6A4 [PMID 12719981, 14530974]; SLC6A5 [PMID 12719981, 14530974]; SLC6A6 [PMID 8010975, 12719981, 14530974]; SLC6A7 [PMID 12719981, 14530974]; SLC6A8 [PMID 12719981, 14530974]; SLC7A11 [PMID 11242046, 11417227, 14530974, 14770310, 15151999, 16116111 and 1 more]; SLC8A2 [PMID 2484986, 12406570, 14530974]; SLC9A1 [PMID 2536298, 2581505, 7631746, 7759094, 8199403, 8595899 and 4 more]; SLC9A2 [PMID 2536298, 2581505, 7631746, 7759094, 8199403, 8595899 and 4 more]; SLC9A3 [PMID 2536298, 2581505, 7631746, 7759094, 8199403, 8595899 and 4 more].
SLC1A7 catalyses a step that precedes the step catalysed by SLC9A4 [PMID 2536298, 2581505, 7631746, 7759094, 8199403, 8595899 and 4 more]; SLC9A7 [PMID 7521911, 7791878, 7859077, 9108121, 11242046, 11279194 and 5 more]; SLC9A8 [PMID 7521911, 7791878, 7859077, 9108121, 11242046, 11279194 and 4 more].
SLC1A7 controls transport of the chemical D-aspartate(1-) [PMID 14530974]; L-aspartate(1-) [PMID 7521911, 7791878, 7859077, 9108121, 14530974, 16116111]; L-glutamate(1-) [PMID 7521911, 7791878, 7859077, 9108121, 11242046, 14530974 and 2 more]; Sodium [PMID 14530974]; potassium(1+) [PMID 7521911, 7791878, 7859077, 9108121, 11242046, 14530974 and 2 more].